Target: HOXB8
Organism: Homo sapiens
Identifier: P17481
Protein name: Homeobox protein Hox-B8

Regulation collected from pathway and interaction resources:
- AR (Androgen receptor) regulates transcription of HOXB8 [HTRIdb; PMID 20610535]
- HOXC10 (Homeobox protein Hox-C10) represses transcription of HOXB8 [TRRUST, DoRothEA confidence D; PMID 18534812]
- HOXC9 (Homeobox protein Hox-C9) represses transcription of HOXB8 [TRRUST, DoRothEA confidence D; PMID 18534812]
- hsa-miR-196a-5p targets the mRNA of HOXB8 [miRTarBase, miRecords; PMID 15105502, 17150553, 18493311, 19418581, 24727796]
- hsa-miR-196b-5p targets the mRNA of HOXB8 [miRTarBase; PMID 18493311]
- hsa-miR-2682 targets the mRNA of HOXB8 [miRTarBase; PMID 32989886]

Intercellular roles and location: intracellular